A biochemical reaction

Equation
ATP + 3-{[(2E)-4-Amino-4-oxobut-2-enoyl]amino}-L-alanine + L-Isoleucine <=> ADP + Orthophosphate + Dapdiamide B

Compounds
ATP (C00002, C10H16N5O13P3)
ADP (C00008, C10H15N5O10P2)
Orthophosphate (C00009, H3PO4)
L-Isoleucine (C00407, C6H13NO2)
Dapdiamide B (C20963, C13H22N4O5)
3-{[(2E)-4-Amino-4-oxobut-2-enoyl]amino}-L-alanine (C20966, C7H11N3O4)

Substrate-product pairs
L-Isoleucine / Dapdiamide B (RC00064)
Dapdiamide B / 3-{[(2E)-4-Amino-4-oxobut-2-enoyl]amino}-L-alanine (RC00141)

Pathways
Biosynthesis of various antibiotics (map00998)
Metabolic pathways (map01100)
Biosynthesis of secondary metabolites (map01110)

Modules
Dapdiamides biosynthesis, L-2,3-diaminopropanoate => dapdiamide A/B/C (M00904)

This reaction is 3-{[(2E)-4-amino-4-oxobut-2-enoyl]amino}-L-alanine:L-isoleucine ligase (ADP-forming).
KEGG reaction R10943

Enzymes
dapdiamide synthase (EC 6.3.2.47)

Orthologs
dapdiamide synthase (ddaF, K22114)

Cross-references
RHEA: 44351
